A KEGG ortholog group

[Reactions catalysed]
* D-Glyceraldehyde 3-phosphate + D-Ribulose 5-phosphate + L-Glutamine <=> Pyridoxal phosphate + L-Glutamate + Orthophosphate + 3 H2O (R07456)
* D-Ribose 5-phosphate + D-Glyceraldehyde 3-phosphate + L-Glutamine <=> Pyridoxal phosphate + L-Glutamate + 3 H2O + Orthophosphate (R10089)

[Pathways]
* Vitamin B6 metabolism (map00750)
* Metabolic pathways (map01100)
* Biosynthesis of cofactors (map01240)

[Modules]
* Pyridoxal phosphate biosynthesis, R5P + glyceraldehyde-3P + glutamine => pyridoxal-P (M00916)

[Functional classification]
* Enzymes > 4. Lyases > 4.3  Carbon-nitrogen lyases > 4.3.3  Amine-lyases > 4.3.3.6  pyridoxal 5'-phosphate synthase (glutamine hydrolysing)

Name of this ortholog: pyridoxal 5'-phosphate synthase pdxS subunit
KEGG ortholog K06215
Symbol: pdxS, pdx1
EC: 4.3.3.6

[Genes in model organisms]
* Saccharomyces cerevisiae (budding yeast): SNZ3, SNZ1, SNZ2
* Arabidopsis thaliana (thale cress): PDX1.1, PDX1.2, RSR4
* Bacillus subtilis subsp. subtilis 168: yaaD
* Schizosaccharomyces pombe (fission yeast): snz1
* Oryza sativa japonica (Japanese rice): 107279054, B1026C12.3, OJ1136E01.11
* Mycobacterium tuberculosis H37Rv: snzP

[Cross-references]
* COG: COG0214
* GO: 0036381

[References]
* Chen H and Xiong L. Pyridoxine is required for post-embryonic root development and tolerance to osmotic and oxidative stresses. Plant J 44:396-408 (2005) doi:10.1111/j.1365-313X.2005.02538.x
* Raschle T et al. On the two components of pyridoxal 5'-phosphate synthase from Bacillus subtilis. J Biol Chem 280:32291-300 (2005) doi:10.1074/jbc.M501356200
